Left side:
- an N(4)-{beta-D-Gal-(1->4)-beta-D-GlcNAc-(1->2)-alpha-D-Man-(1->3)-[beta-D-Gal-(1->4)-beta-D-GlcNAc-(1->2)-alpha-D-Man-(1->6)]-beta-D-Man-(1->4)-beta-D-GlcNAc-(1->4)-[alpha-L-Fuc-(1->6)]-beta-D-GlcNAc}-L-asparaginyl-[protein]: GENERIC:20250; reactive part an N(4)-{beta-D-Gal-(1->4)-beta-D-GlcNAc-(1->2)-alpha-D-Man-(1->3)-[beta-D-Gal-(1->4)-beta-D-GlcNAc-(1->2)-alpha-D-Man-(1->6)]-beta-D-Man-(1->4)-beta-D-GlcNAc-(1->4)-[alpha-L-Fuc-(1->6)]-beta-D-GlcNAc}-L-Asn residue (CHEBI:233509)
- CMP-N-acetyl-beta-neuraminate [CMP-N-acetyl-β-neuraminate(2−)]: CHEBI:57812; formula C20H29N4O16P, charge -2; SMILES CC(=O)N[C@H]1[C@H]([C@H](O)[C@H](O)CO)O[C@](OP(=O)([O-])OC[C@H]2O[C@@H](n3ccc(N)nc3=O)[C@H](O)[C@@H]2O)(C(=O)[O-])C[C@@H]1O
Right side:
- an N(4)-{alpha-Neu5Ac-(2->6)-beta-D-Gal-(1->4)-beta-D-GlcNAc-(1->2)-alpha-D-Man-(1->3)-[beta-D-Gal-(1->4)-beta-D-GlcNAc-(1->2)-alpha-D-Man-(1->6)]-beta-D-Man-(1->4)-beta-D-GlcNAc-(1->4)-[alpha-L-Fuc-(1->6)]-beta-D-GlcNAc}-L-asparaginyl-[protein]: GENERIC:20251; reactive part an N(4)-{alpha-Neu5Ac-(2->6)-beta-D-Gal-(1->4)-beta-D-GlcNAc-(1->2)-alpha-D-Man-(1->3)-[beta-D-Gal-(1->4)-beta-D-GlcNAc-(1->2)-alpha-D-Man-(1->6)]-beta-D-Man-(1->4)-beta-D-GlcNAc-(1->4)-[alpha-L-Fuc-(1->6)]-beta-D-GlcNAc}-L-Asn residue (CHEBI:233513)
- CMP [cytidine 5'-monophosphate(2−)]: CHEBI:60377; formula C9H12N3O8P, charge -2; SMILES Nc1ccn([C@@H]2O[C@H](COP(=O)([O-])[O-])[C@@H](O)[C@H]2O)c(=O)n1
- H(+) [hydron]: CHEBI:15378; formula H, charge 1; SMILES [H+]
Reaction SMILES (left to right): *N[C@@H](CC(=O)N[C@@H]1O[C@H](CO[C@]2([H])O[C@@H](C)[C@@H](O)[C@@H](O)[C@@H]2O)[C@@H](O[C@@H]2O[C@H](CO)[C@@H](O[C@@H]3O[C@H](CO[C@H]4O[C@H](CO)[C@@H](O)[C@H](O)[C@@H]4O[C@@H]4O[C@H](CO)[C@@H](O[C@@H]5O[C@H](CO)[C@H](O)[C@H](O)[C@H]5O)[C@H](O)[C@H]4NC(C)=O)[C@@H](O)[C@H](O[C@H]4O[C@H](CO)[C@@H](O)[C@H](O)[C@@H]4O[C@@H]4O[C@H](CO)[C@@H](O[C@@H]5O[C@H](CO)[C@H](O)[C@H](O)[C@H]5O)[C@H](O)[C@H]4NC(C)=O)[C@@H]3O)[C@H](O)[C@H]2NC(C)=O)[C@H](O)[C@H]1NC(C)=O)C(*)=O.[H][C@@]1([C@H](O)[C@H](O)CO)O[C@](OP(=O)([O-])OC[C@H]2O[C@@H](N3C=CC(N)=NC3=O)[C@H](O)[C@@H]2O)(C(=O)[O-])C[C@H](O)[C@H]1NC(C)=O>>*N[C@@H](CC(=O)N[C@@H]1O[C@H](CO[C@]2([H])O[C@@H](C)[C@@H](O)[C@@H](O)[C@@H]2O)[C@@H](O[C@@H]2O[C@H](CO)[C@@H](O[C@@H]3O[C@H](CO[C@H]4O[C@H](CO)[C@@H](O)[C@H](O)[C@@H]4O[C@@H]4O[C@H](CO)[C@@H](O[C@@H]5O[C@H](CO)[C@H](O)[C@H](O)[C@H]5O)[C@H](O)[C@H]4NC(C)=O)[C@@H](O)[C@H](O[C@H]4O[C@H](CO)[C@@H](O)[C@H](O)[C@@H]4O[C@@H]4O[C@H](CO)[C@@H](O[C@@H]5O[C@H](CO[C@]6(C(=O)[O-])C[C@H](O)[C@@H](NC(C)=O)[C@]([H])([C@H](O)[C@H](O)CO)O6)[C@H](O)[C@H](O)[C@H]5O)[C@H](O)[C@H]4NC(C)=O)[C@@H]3O)[C@H](O)[C@H]2NC(C)=O)[C@H](O)[C@H]1NC(C)=O)C(*)=O.NC1=NC(=O)N([C@@H]2O[C@H](COP(=O)([O-])[O-])[C@@H](O)[C@H]2O)C=C1.[H+]
Status: approved, chemically balanced.

Enzymes curated in Swiss-Prot (3 proteins, 3 organisms):
- Homo sapiens (Human): ST6GAL1, Beta-galactoside alpha-2,6-sialyltransferase 1 (P15907; physiological direction left-to-right; experimental; PMID:25733881, PMID:37632720)
- Mus musculus (Mouse): St6gal1, Beta-galactoside alpha-2,6-sialyltransferase 1 (Q64685; physiological direction left-to-right; by similarity)
- Rattus norvegicus (Rat): St6gal1, Beta-galactoside alpha-2,6-sialyltransferase 1 (P13721; physiological direction left-to-right; by similarity)

Literature: PMID:22574931, PMID:37632720, PMID:19772356

These participants make up RHEA:83927: an N(4)-{beta-D-Gal-(1->4)-beta-D-GlcNAc-(1->2)-alpha-D-Man-(1->3)-[beta-D-Gal-(1->4)-beta-D-GlcNAc-(1->2)-alpha-D-Man-(1->6)]-beta-D-Man-(1->4)-beta-D-GlcNAc-(1->4)-[alpha-L-Fuc-(1->6)]-beta-D-GlcNAc}-L-asparaginyl-[protein] + CMP-N-acetyl-beta-neuraminate = an N(4)-{alpha-Neu5Ac-(2->6)-beta-D-Gal-(1->4)-beta-D-GlcNAc-(1->2)-alpha-D-Man-(1->3)-[beta-D-Gal-(1->4)-beta-D-GlcNAc-(1->2)-alpha-D-Man-(1->6)]-beta-D-Man-(1->4)-beta-D-GlcNAc-(1->4)-[alpha-L-Fuc-(1->6)]-beta-D-GlcNAc}-L-asparaginyl-[protein] + CMP + H(+)
